References for The TonB-ExbB-ExbD/TolA-TolQ-TolR Outer Membrane Receptor Energizers and Stabilizers (TonB/TolA) Family (TC 2.C.1)

Barnéoud-Arnoulet, A., M. Gavioli, R. Lloubès, and E. Cascales. (2010). Interaction of the colicin K bactericidal toxin with components of its import machinery in the periplasm of Escherichia coli. J. Bacteriol. 192: 5934-5942.
Bell, P.E., C.T. Nau, J.T. Brown, J. Konisky, and R.J. Kadner. (1990). Genetic suppression demonstrates interaction of TonB protein with outer membrane transport proteins in Escherichia coli. J. Bacteriol. 172: 3826-3829.
Benevides-Matos, N., C. Wandersman, and F. Biville. (2008). HasB, the Serratia marcescens TonB paralog, is specific to HasR. J. Bacteriol. 190(1):21-7.
Bodrenko, I.V., T.A. Zewdie, J. Wang, E. Paul, S. Witt, and M. Winterhalter. (2023). TolC-AcrA complex formation monitored by time dependent single-channel electrophysiology. Biochimie 205: 102-109.
Braun, V. and C. Herrmann. (2004). Point mutations in transmembrane helices 2 and 3 of ExbB and TolQ affect their activities in Escherichia coli K-12. J. Bacteriol. 186: 4402-4406.
Braun, V., H. Pilsl, and P. Gross. (1994). Colicins: structures, modes of action, transfer through membranes and evolution. Arch. Microbiol. 161: 199-206.
Calvopiña, K., P. Dulyayangkul, K.J. Heesom, and M.B. Avison. (2019). TonB-dependent uptake of β-lactam antibiotics in the opportunistic human pathogen Stenotrophomonas maltophilia. Mol. Microbiol. [Epub: Ahead of Print]
Celia, H., I. Botos, X. Ni, T. Fox, N. De Val, R. Lloubes, J. Jiang, and S.K. Buchanan. (2019). Cryo-EM structure of the bacterial Ton motor subcomplex ExbB-ExbD provides information on structure and stoichiometry. Commun Biol 2: 358.
Celia, H., N. Noinaj, S.D. Zakharov, E. Bordignon, I. Botos, M. Santamaria, T.J. Barnard, W.A. Cramer, R. Lloubes, and S.K. Buchanan. (2016). Structural insight into the role of the Ton complex in energy transduction. Nature 538: 60-65.
Destoumieux-Garzón, D., X. Thomas, M. Santamaria, C. Goulard, M. Barthélémy, B. Boscher, Y. Bessin, G. Molle, A.-M. Pons, L. Letellier, J. Peduzzi, and S. Rebuffat. (2003). Microcin E492 antibacterial activity: evidence for a TonB-dependent inner membrane permeabilization on Escherichia coli. Mol. Microbiol. 49: 1031-1041.
Duche D., A. Frenkian, V. Prima, R. Lloubes. (2006). Release of immunity protein requires functional endonuclease colicin import machinery. J Bacteriol. 188: 8593-8600.
Garcia-Herrero, A., R.S. Peacock, S.P. Howard, and H.J. Vogel. (2007). The solution structure of the periplasmic domain of the TonB system ExbD protein reveals structural homology with siderophore-binding proteins. Mol. Microbiol. 66(4): 872-889.
Gaspar, J.A., J.A. Thomas, C.L. Marolda, and M.A. Valvano. (2000). Surface expression of O-specific lipopolysaccharide in Escherichia coli requires the funtion of the TolA protein. Molec. Microbiol. 38: 262-275.
Gerding, M.A., Y. Ogata, N.D. Pecora, H. Niki, and P.A. de Boer PA. (2007). The trans-envelope Tol-Pal complex is part of the cell division machinery and required for proper outer-membrane invagination during cell constriction in E. coli. Mol. Microbiol. 63: 1008-1025.
Godoy, P., M.I. Ramos-González, and J.L. Ramos. (2001). Involvement of the TonB system in tolerance to solvents and drugs in Pseudomonas putida DOT-T1E. J. Bacteriol. 183: 5285-5292.
Gouaux, E. (1997). The long and short of colicin action: the molecular basis for the biological activity of channel-forming colicins. Structure 5: 313-317.
Gresock MG., Kastead KA. and Postle K. (2015). From Homodimer to Heterodimer and Back: Elucidating the TonB Energy Transduction Cycle. J Bacteriol. 197(21):3433-45.
Hands, S.L., Holland, L.E., Vankemmelbeke, M., Fraser, L., Macdonald, C.J., Moore, G.R., James, R., and Penfold, C.N. (2005). Interactions of TolB with the translocation domain of colicin E9 require an extended TolB box. J Bacteriol. 187: 6733-6741.
Hernández-Montalvo, V., F. Valle, F. Bolivar, and G. Gosset. (2001). Characterization of sugar mixtures utilization by an Escherichia coli mutant devoid of the phosphotransferase system. Appl. Microbiol. Biotechnol. 57: 186-191.
Journet, L., E. Bouveret, A. Rigal, R. Lloubes, C Lazdunski, and H. Bénédetti. (2001). Import of colicins across the outer membrane of Escherichia coli involves multiple protein interactions in the periplasm. Mol. Microbiol. 42: 331-344.
Kadner, R.J. (1990). Vitamin B12 transport in Escherichia coli: energy coupling between membranes. Mol. Microbiol. 4: 2027-2033.
Klebba, P.E. (2016). ROSET Model of TonB Action in Gram-Negative Bacterial Iron Acquisition. J. Bacteriol. 198: 1013-1021.
Lazdunski, C., E. Bouveret, A. Rigal, L. Journet, R. Lloubès, and H. Bénédetti. (2000). Colicin import into Escherichia coli cells requires the proximity of the inner and outer membranes and other factors. Int. J. Med. Microbiol. 290: 337-344.
Lazzaroni, J.C., P. Germon, M.-C. Ray, and A. Vianney. (1999). The Tol proteins of Escherichia coli and their involvement in the uptake of biomolecules and outer membrane stability. FEMS Microbiol. Lett. 177: 191-197.
Letain, T.E. and K. Postle. (1997). TonB protein appears to transduce energy by shuttling between the cytoplasmic membrane and the outer membrane in Escherichia coli. Mol. Microbiol. 24: 271-283.
Llamas, M.A., J.J. Rodríguez-Herva, R.E.W. Hancock, W. Bitter, J. Tommassen, and J.L. Ramos. (2003). Role of Pseudomonas putida tol-oprL gene products in uptake of solutes through the cytoplasmic membrane. J. Bacteriol. 185: 4707-4716.
Muller, M.M., A. Vianney, J.-C. Lazzaroni, R.E. Webster, and R. Portalier. (1993). Membrane topology of the Escherichia coli TolR protein required for cell envelope intergity. J. Bacteriol. 175: 6059-6061.
Noinaj, N., M. Guillier, T.J. Barnard, and S.K. Buchanan. (2010). TonB-dependent transporters: regulation, structure, and function. Annu. Rev. Microbiol. 64: 43-60.
Ollis AA., Kumar A. and Postle K. (2012). The ExbD periplasmic domain contains distinct functional regions for two stages in TonB energization. J Bacteriol. 194(12):3069-77.
Parsons, L.M., A. Grishaev, and A. Bax. (2008). The periplasmic domain of TolR from Haemophilus influenzae forms a dimer with a large hydrophobic groove: NMR solution structure and comparison to SAXS data. Biochemistry 47: 3131-42.
Pawelek, P.D., N. Croteau, C. Ng-Thow-Hing, C.M. Khursigara, N. Moiseeva, M. Allaire, and J.W. Coulton. (2006). Structure of TonB in complex with FhuA, E. coli outer membrane receptor. Science 312: 1399-1402.
Postle, K. (1993). TonB protein and energy transduction between membranes. J. Bioenerg. Biomembr. 25: 591-601.
Postle, K. and R.J. Kadner. (2003). Touch and go: tying TonB to transport. Mol. Microbiol. 49: 869-882.
Qiu, G.W., W.J. Lou, C.Y. Sun, N. Yang, Z.K. Li, D.L. Li, S.S. Zang, F.X. Fu, D.A. Hutchins, H.B. Jiang, and B.S. Qiu. (2018). Outer Membrane Iron Uptake Pathways in the Model Cyanobacterium Synechocystis sp. Strain PCC 6803. Appl. Environ. Microbiol. 84:.
Rassam, P., K.R. Long, R. Kaminska, D.J. Williams, G. Papadakos, C.G. Baumann, and C. Kleanthous. (2018). Intermembrane crosstalk drives inner-membrane protein organization in Escherichia coli. Nat Commun 9: 1082.
Ratliff, A.C., S.K. Buchanan, and H. Celia. (2021). Ton motor complexes. Curr. Opin. Struct. Biol. 67: 95-100.
Roof, S.K., J.D. Allard, K.P. Bertrand, and K. Postle. (1991). Analysis of Escherichia coli TonB membrane topology by use of PhoA fusions. J. Bacteriol. 173: 5554-5557.
Santos, T.M., T.Y. Lin, M. Rajendran, S.M. Anderson, and D.B. Weibel. (2014). Polar localization of Escherichia coli chemoreceptors requires an intact Tol-Pal complex. Mol. Microbiol. 92: 985-1004.
Shrivastava, R., X. Jiang, and S.S. Chng. (2017). Outer membrane lipid homeostasis via retrograde phospholipid transport in Escherichia coli. Mol. Microbiol. 106: 395-408.
Shultis, D.D., M.D. Purdy, C.N. Banchs, and M.C. Wiener. (2006). Outer membrane active transport: structure of the BtuB:TonB complex. Science 312: 1396-1399.
Smajs, D. and G.M. Weinstock. (2001). The iron- and temperature-regulated cjrBC genes of Shigella and enteroinvasive Escherichia coli strains code for colicin Js uptake. J. Bacteriol. 183: 3958-3966.
Somboon, K., O. Melling, M. Lejeune, G.M.S. Pinheiro, A. Paquelin, B. Bardiaux, M. Nilges, P. Delepelaire, S. Khalid, and N. Izadi-Pruneyre. (2024). Dynamic interplay between a TonB-dependent heme transporter and a TonB protein in a membrane environment. mBio e0178124. [Epub: Ahead of Print]
Stolz, J., H.J. Wöhrmann, and C. Vogl. (2005). Amiloride uptake and toxicity in fission yeast are caused by the pyridoxine transporter encoded by bsu1+ (car1+). Eukaryot. Cell. 4: 319-326.
Swayne, C. and K. Postle. (2011). Taking the Escherichia coli TonB transmembrane domain "offline"? Nonprotonatable Asn substitutes fully for TonB His20. J. Bacteriol. 193: 3693-3701.
Vianney, A., T.M. Lewin, W.F. Beyer, Jr., J.C. Lazzaroni, R. Portalier, and R.E. Webster. (1994). Membrane topology and mutational analysis of the TolQ protein of Escherichia coli required for the uptake of macromolecules and cell envelope integrity. J. Bacteriol. 176: 822-829.
Vogl, C., C.M. Klein, A.F. Batke, M.E. Schweingruber, and J. Stolz. (2008). Characterization of Thi9, a novel thiamine (Vitamin B1) transporter from Schizosaccharomyces pombe. J. Biol. Chem. 283: 7379-7389.
Weimer, A., J. Krömer, B. Lai, and C. Wittmann. (2025). The TonB-Dependent Transport System Facilitates the Uptake of Inorganic Metal Mediators in Pseudomonas putida KT2440 in a Bioelectrochemical System. Microb Biotechnol 18: e70206.
Zhai, Y.F., W. Heijne, and M.H. Saier, Jr. (2003). Molecular modeling of the bacterial outer membrane receptor energizer, ExbBD/TonB, based on homology with the flagellar motor, MotAB. Biochim. Biophys. Acta 1614: 201-210.
Zhang, H.H., D.R. Blanco, M.M. Exner, E.S. Shang, C.I. Champion, M.L. Phillips, J.N. Miller, and M.A. Lovett. (1999). Renaturation of recombinant Treponema pallidum rare outer membrane protein 1 into a trimeric, hydrophobic, and porin-active conformation. J. Bacteriol. 181: 7168-7175.
Zhang, X.Y., E.L. Goemaere, N. Seddiki, H. Célia, M. Gavioli, E. Cascales, and R. Lloubes. (2011). Mapping the interactions between Escherichia coli TolQ transmembrane segments. J. Biol. Chem. 286: 11756-11764.
Zhang, X.Y., E.L. Goemaere, R. Thomé, M. Gavioli, E. Cascales, and R. Lloubès. (2009). Mapping the interactions between escherichia coli tol subunits: rotation of the TolR transmembrane helix. J. Biol. Chem. 284: 4275-4282.
Zinke, M., M. Lejeune, A. Mechaly, B. Bardiaux, I.G. Boneca, P. Delepelaire, and N. Izadi-Pruneyre. (2023). Ton Motor Conformational Switch and Peptidoglycan Role in Bacterial Nutrient Uptake. bioRxiv.